MNXR116357: RXN-10422.c

Reaction: a reduced two electron carrier + 3-chlorobenzoate + O2 = Acceptor + 3-chlorobenzoate-cis-3,4-diol
Not balanced or not checked.
Compounds:
- a reduced two electron carrier (MNXM36; metacycM:Donor-H2), H4*, charge 0, SMILES [H][*]([H])([H])[H]
- 3-chlorobenzoate (MNXM4328; chebi:19984), C7H4ClO2, charge -1, SMILES O=C([O-])C1=CC(Cl)=CC=C1
- O2 (MNXM735438; chebi:15379), O2, charge 0, SMILES O=O
- Acceptor (MNXM8975; keggC:C00028)
- 3-chlorobenzoate-cis-3,4-diol (MNXM9993; metacycM:CPD-11221), C7H6ClO4, charge -1, SMILES O=C([O-])C1=C[C@](O)(Cl)[C@@H](O)C=C1
EC numbers: 1.14.12; 1.14.12.-

The same reaction in each source database:
- MetaCyc RXN-10422: 3-chlorobenzoate + dioxygen + a reduced two electron carrier => 3-chlorobenzoate-cis-3,4-diol + an oxidized electron carrier
- ModelSEED rxn20896 (RXN-10422.c): O2 + 3-chlorobenzoate + Donor-H2 = Acceptor + 1-carboxy-3-chloro-3,4-dihydroxycyclohexa-1,5-diene
